EXOC8 (Homo sapiens): relations recorded in Comparative Toxicogenomics Database
Gene-to-gene relations here were derived automatically, often by joining two papers through a shared chemical. They need not mean that one gene acts on the other.

EXOC8 has its expression controlled by INS [PMID 28628672].
EXOC8 is affected by 2,2',4,4'-Tetrabromodiphenyl ether [PMID 31675489]; 2,4,6-tribromophenol [PMID 31675489]; 2,4-dibromophenyl 2,4,6-tribromophenyl ether [PMID 31675489]; 3,3',5,5'-tetrabromobisphenol A [PMID 31675489]; 3-isobutyl-1-methyl-7H-xanthine [PMID 28628672]; 4,4'-sulfonyldiphenol [PMID 28628672, 34186270]; Arsenic [PMID 18414638]; CGP 52608 [PMID 28238834]; Lactic Acid [PMID 30851411]; aflatoxin B1 [PMID 28458013]; arsenite(3-) [PMID 23974009]; benzo[a]pyrene [PMID 27901495]; benzo[a]pyrene diol epoxide I [PMID 20018196]; bisphenol A [PMID 28628672, 34186270]; bisphenol F [PMID 28628672]; cyclosporin A [PMID 20106945]; decabromodiphenyl ether [PMID 31675489]; dexamethasone [PMID 28628672]; doxorubicin [PMID 29803840]; formaldehyde [PMID 20655997]; indometacin [PMID 28628672]; ivermectin [PMID 32959892]; methylmercury chloride [PMID 28001369, 30890323]; quercetin [PMID 21632981]; tetrahydropalmatine [PMID 20109541].
EXOC8 is affected by trichostatin A [PMID 28542535]; urethane [PMID 28818685]; valproic acid [PMID 29154799].
EXOC8 is in a complex with RORA.